# Cytokine: TNF
Organism: Homo sapiens
Source: ICELLNET v2

Ligand -> receptor pairs (+ joins subunits):
- LTB+LTA -> LTBR (PMID 11239407)
- C4BPA -> CD40 (PMID 12818164)
- EDA -> EDA2R (PMID 10484778)
- EDA -> EDAR (PMID 10484778)
- FASLG -> FAS (PMID 11239407)
- TNFSF14 -> LTBR (PMID 11239407)
- TNFSF10 -> TNFRSF10A (PMID 11239407)
- TNFSF10 -> TNFRSF10B (PMID 11239407)
- TNFSF10 -> TNFRSF10C (PMID 11239407)
- TNFSF10 -> TNFRSF10D (PMID 11239407)
- TNFSF11 -> TNFRSF11A (PMID 11239407)
- TNFSF10 -> TNFRSF11B (PMID 11239407)
- TNFSF11 -> TNFRSF11B (PMID 11239407)
- VWF -> TNFRSF11B (PMID 15799029)
- TNFSF12 -> TNFRSF12A (PMID 11239407)
- TNFSF13 -> TNFRSF13B (PMID 11239407)
- TNFSF13B -> TNFRSF13B (PMID 11239407)
- TNFSF13B -> TNFRSF13C (PMID 11239407)
- LTA -> TNFRSF14 (PMID 7995952)
- TNFSF14 -> TNFRSF14 (PMID 11239407)
- TNFSF13 -> TNFRSF17 (PMID 11239407)
- TNFSF13B -> TNFRSF17 (PMID 11239407)
- LTA -> TNFRSF1A (PMID 7995952)
- TNF -> TNFRSF1A (PMID 11239407)
- GRN -> TNFRSF1A (PMID 21393509)
- LTA -> TNFRSF1B (PMID 7995952)
- TNF -> TNFRSF1B (PMID 11239407)
- GRN -> TNFRSF1B (PMID 21393509)
- APP -> TNFRSF21 (PMID 19225519)
- PI16 -> TNFRSF21 (PMID 35922511)
- TNFSF15 -> TNFRSF25 (PMID 11239407)
- FASLG -> TNFRSF6B (PMID 11239407)
- TNFSF14 -> TNFRSF6B (PMID 11239407)
- TNFSF15 -> TNFRSF6B (PMID 11239407)
- TNFSF8 -> TNFRSF8 (PMID 11239407)

Ligand-side genes: APP (Amyloid-beta precursor protein); C4BPA (C4b-binding protein alpha chain); EDA (Ectodysplasin-A); FASLG (Tumor necrosis factor ligand superfamily member 6); GRN (Progranulin); LTA (Lymphotoxin-alpha); LTB (Lymphotoxin-beta); PI16 (Peptidase inhibitor 16); TNF (Tumor necrosis factor); TNFSF10 (Tumor necrosis factor ligand superfamily member 10); TNFSF11 (Tumor necrosis factor ligand superfamily member 11); TNFSF12 (Tumor necrosis factor ligand superfamily member 12); TNFSF13 (Tumor necrosis factor ligand superfamily member 13); TNFSF13B (Tumor necrosis factor ligand superfamily member 13B); TNFSF14 (Tumor necrosis factor ligand superfamily member 14); TNFSF15 (Tumor necrosis factor ligand superfamily member 15); TNFSF8 (Tumor necrosis factor ligand superfamily member 8); VWF (von Willebrand factor)
Receptor genes: CD40 (Tumor necrosis factor receptor superfamily member 5); EDA2R (Tumor necrosis factor receptor superfamily member 27); EDAR (Tumor necrosis factor receptor superfamily member EDAR); FAS (Tumor necrosis factor receptor superfamily member 6); LTBR (Tumor necrosis factor receptor superfamily member 3); TNFRSF10A (Tumor necrosis factor receptor superfamily member 10A); TNFRSF10B (Tumor necrosis factor receptor superfamily member 10B); TNFRSF10C (Tumor necrosis factor receptor superfamily member 10C); TNFRSF10D (Tumor necrosis factor receptor superfamily member 10D); TNFRSF11A (Tumor necrosis factor receptor superfamily member 11A); TNFRSF11B (Tumor necrosis factor receptor superfamily member 11B); TNFRSF12A (Tumor necrosis factor receptor superfamily member 12A); TNFRSF13B (Tumor necrosis factor receptor superfamily member 13B); TNFRSF13C (Tumor necrosis factor receptor superfamily member 13C); TNFRSF14 (Tumor necrosis factor receptor superfamily member 14); TNFRSF17 (Tumor necrosis factor receptor superfamily member 17); TNFRSF1A (Tumor necrosis factor receptor superfamily member 1A); TNFRSF1B (Tumor necrosis factor receptor superfamily member 1B); TNFRSF21 (Tumor necrosis factor receptor superfamily member 21); TNFRSF25 (Tumor necrosis factor receptor superfamily member 25); TNFRSF6B (Tumor necrosis factor receptor superfamily member 6B); TNFRSF8 (Tumor necrosis factor receptor superfamily member 8)